Citronellal
KEGG compound C17384

[Properties]
* Formula: C10H18O
* Exact mass: 154.1358
* Mol weight: 154.25

[Classification]
* Lipids > PR  Prenol lipids > PR01 Isoprenoids > PR0102 C10 isoprenoids (monoterpenes) > PR010201 Acyclic monoterpenoids

[Cross-references]
* CAS: 106-23-0
* PubChem: 96023737
* ChEBI: 47856
* KNApSAcK: C00035823
* J-GLOBAL: J3.239E
